MNXR181366: alcohol dehydrogenase [NAD(P)+]

Reaction: NADH + (S)-(-)-citronellal = (1R,5S)-carveol + NAD(+)
Not balanced or not checked.
Compounds:
- NADH (MNXM10; chebi:57945), C21H27N7O14P2, charge -2, SMILES NC(=O)C1=CN([C@@H]2O[C@H](COP(=O)([O-])OP(=O)([O-])OC[C@H]3O[C@@H](N4C=NC5=C4N=CN=C5N)[C@H](O)[C@@H]3O)[C@@H](O)[C@H]2O)C=CC1
- (S)-(-)-citronellal (MNXM6560; chebi:368), C10H18O, charge 0, SMILES CC(C)=CCC[C@H](C)CC=O
- (1R,5S)-carveol (MNXM1371223; chebi:15388), C10H16O, charge 0, SMILES C=C(C)[C@H]1CC=C(C)[C@H](O)C1
- NAD(+) (MNXM8; chebi:57540), C21H26N7O14P2, charge -1, SMILES NC(=O)C1=CC=C[N+]([C@@H]2O[C@H](COP(=O)([O-])OP(=O)([O-])OC[C@H]3O[C@@H](N4C=NC5=C4N=CN=C5N)[C@H](O)[C@@H]3O)[C@@H](O)[C@H]2O)=C1
EC numbers: 1.1.1.71 (alcohol dehydrogenase [NAD(P)(+)])

The same reaction in each source database:
- ModelSEED rxn36031 (alcohol dehydrogenase [NAD(P)+]; ALCOHOL-DEHYDROGENASE-NADP+-RXN.c.metaexp.CPD-260_CPD-7986_NAD_NADH; alcohol dehydrogenase [NAD(P)]; alcohol:NAD(P)+ oxidoreductase; aldehyde reductase (NADPH/NADH); retinal reductase): NAD + 3 H+ + (+)-trans-Carveol = NADH + (S)-(-)-Citronellal
